Bacillus subtilis 168: enzymatic reactions outside pathways, EC 4.4

Source: BsubCyc

Reactions:
- H2O + L-homocysteine => hydrogen sulfide + 2-oxobutanoate + ammonium (EC 4.4.1.2; HOMOCYSTEINE-DESULFHYDRASE-RXN)
   enzyme: homocysteine gamma-lyase, encoded by mccB (BSU27250); evidence: experimental, PMID 17056751
- H+ + sulfite + phosphoenolpyruvate <=> (2R)-phospho-3-sulfolactate (EC 4.4.1.19; 4.4.1.19-RXN)
   enzyme: ComA two-component response regulator, encoded by comA (BSU31680)
   enzyme: phosphosulfolactate synthase, encoded by yitD (BSU10950)
- L-cystathionine + H2O => ammonium + pyruvate + L-homocysteine (EC 4.4.1.8; CYSTATHIONINE-BETA-LYASE-RXN)
   enzyme: cystathionine beta-lyase, encoded by metC (BSU11880)
- L-cysteine + H2O => pyruvate + ammonium + hydrogen sulfide (EC 4.4.1.1; LCYSDESULF-RXN)
   enzyme: cysteine desulfhydrase, encoded by mccB (BSU27250); evidence: experimental, PMID 15760717
- L-cystathionine + H2O <=> ammonium + 2-oxobutanoate + L-cysteine (EC 4.4.1.1; CYSTAGLY-RXN)
   enzyme: cystathionine gamma-lyase, encoded by mccB (BSU27250); evidence: experimental, PMID 17056751
